isorenieratene biosynthesis II (Chlorobiaceae)

Organisms with evidence: Chlorobium phaeobacteroides DSM 266, Streptomyces griseus
Source: MetaCyc
The source copy stores no step order; order and directions below are inferred from shared metabolites.

Steps:
1. chlorobactene => β-isorenieratene (EC 5.5.1.M8; RXN-19136)
   enzyme: chlorobactene β-cyclase [Chlorobium phaeobacteroides DSM 266], encoded by cruB (A1BCY2)
2. β-isorenieratene + 2 oxidized unknown electron carrier => isorenieratene + 2 reduced unknown electron carrier (EC 1.3.99.39; RXN-19134)
   enzyme: β-isorenieratene desaturase [Streptomyces griseus], encoded by crtU (Q9EXK7); cofactors: FAD
   enzyme: isorenieratene synthase [Chlorobium phaeobacteroides DSM 266], encoded by crtU (A1BE87)

Genes (2): cruB, crtU

Identifier: PWY-7941
Pathway class: Isorenieratene Biosynthesis
Expected taxonomic range: Chlorobiaceae
